BioModels BIOMD0000000619: Sluka2016  - Acetaminophen PBPK

Organism: Homo sapiens
Publication: PMID 27636091
Annotated as: GO:0042910, GO:0017144

Basic PBPK (Physiologically Based PharmacoKinetic) model of Acetaminophen.
This is a basic model of Acetaminophen (APAP, Paracetamol) pharmacokinetics in humans. Many of the model parameters (compartment volumes, volumetric flow rates, etc.) are scaled allometrically based on the body weight (BW) raised to the 3/4 power. Because of that, the assigned values of many of the parameters are recalculated at run time and are different than the default values for the particular entity (e.g., the volume of a compartment and the volumetric flow rate between compartments).
APAP dose is initially given in grams (APAP_Dose_gram), which is converted to moles via the APAP molecular weight (APAP_MW). APAP quantities throughout the rest of the models are given in moles.
The base parameters are for a 70Kg human and a pharmacological oral dose of 1.4 gram of APAP. Metabolism is modelled as a single ODE in the liver compartment and the metabolite does not leave that compartment.
This model is loosely based on the model of Wambaugh and Shaw (PLoS Comput Biol. 2010 Apr 22;6(4):e1000756. doi: 10.1371/journal.pcbi.1000756. Pubmed ID: PMID- 20421935) with the following changes:
The lung lumen compartment was omitted.
A kidney compartment was added.
Glomerular Filtration is from the kidney compartment.
The APAP dose was changed to 1.4g.
The gut adsorption rate constant (KGutabs), tissue partition coefficients and liver metabolism rate constant (CLmetabolism) were fit using the human in vivo data of Critchley (Critchley, J. A., Critchley, L. A. H., Anderson, P. J., and Tomlinson, B. 2005 Journal of clinical pharmacy and therapeutics, 30(2), 179-184).
To model the extensive re-adsorption of APAP from the kidney tubules back into the blood the QGfr value is modified. This was done by changing the scaling parameter QGFR_ref value from 0.31 to 0.039, resulting in a decrease in the QGfr value of 8 fold (from 7.2 L/hr to 0.91 L/hr).
The parameters in this file are the REFSIM parameters from our publication.

Compartments: VArt (size 1.4994); VGut (size 1.1046); VGutLumen (size 1); VLung (size 0.5082); VVen (size 3.4104); VRest (size 33.4698); VLiver (size 1.7136); VKidney (size 0.294); VKidneyTubules (size 1)

Species
- CArt [VArt]: initial 0. Amount of APAP in the arteries of the gut in moles.
- CGut [VGut]: initial 0. Amount of APAP in the gut (small intestine) blood in moles.
- AGutlumen [VGutLumen]: initial 0.0093. Amount of APAP in the lumen of the gut in moles.
- CLung [VLung]: initial 0. Amount of APAP in the lung blood in moles.
- CVen [VVen]: initial 0. Amount of APAP in the venous blood in moles.
- CRest [VRest]: initial 0. Amount of APAP in the "rest of the body" in moles.
- CLiver [VLiver]: initial 0. Amount of APAP in the liver blood in moles.
- CMetabolized [VLiver]: initial 0
- CKidney [VKidney]: initial 0. Amount of APAP in the kidney blood in moles.
- CTubules [VKidneyTubules]: initial 0. Amount of APAP in the Kidney Tubules in moles.

Reactions
1. J01 (transport): CArt [VArt] => CGut [VGut]
   rate = QGut / VArt * CArt
   Blood born transfer of compound from the Arterial compartment (CArt) to the Gut (CGut) in moles/hour.
2. J02 (transport): AGutlumen [VGutLumen] => CGut [VGut]
   rate = kGutabs * AGutlumen
   First order adsorption of compound from the lumen of the gut (AGutlumen) to the gut compartment (CGut) in mole/hour.
3. J03 (transport): CLung [VLung] => CArt [VArt]
   rate = QCardiac / VLung * CLung
   Blood born transfer of compound from the Lung compartment (CLung) to the Arterial blood compartment (CArt) in moles/hour.
4. J04 (transport): CVen [VVen] => CLung [VLung]
   rate = QCardiac / VVen * CVen
   Blood born transfer of compound from the Venous compartment (CVen) to the Lung compartment (CLung) in moles/hour.
5. J05 (transport): CArt [VArt] => CRest [VRest]
   rate = QRest * CArt / VArt
   Blood born transfer of compound from the Arterial compartment (CArt) to the Rest of the body compartment (CRest) in moles/hour.
6. J06 (transport): CRest [VRest] => CVen [VVen]
   rate = QRest / VRest * CRest * Ratioblood2plasma / (KRest2plasma * Fraction_unbound_plasma)
   Blood born transfer of compound from the Rest compartment (CRest) to the Venous compartment (CVen) in moles/hour.
7. J07 (transport): CArt [VArt] => CLiver [VLiver]
   rate = QLiver / VArt * CArt
   Blood born transfer of compound from the Arterial compartment (CArt) to the Liver compartment (CLiver) in moles/hour.
8. J08 (conversion): CLiver [VLiver] => CMetabolized [VLiver]
   rate = CLmetabolism * CLiver / (Kliver2plasma * Fraction_unbound_plasma)
   Metabolism of compound in the Liver compartment (CLiver) to metabolites (CMetabolized) in moles/hour. The metabolites stay in the liver compartment. This single first order ODE represents both Phase I (Cyp-P450 2E1, 1A2) and Phase II (glucuronidation and sulfation) reactions.
9. J09 (transport): CGut [VGut] => CLiver [VLiver]
   rate = QGut / VGut * CGut
   Blood born transfer of compound from the Gut compartment (CGut) to the Liver compartment (CLiver) in moles/hour.
10. J10 (transport): CLiver [VLiver] => CVen [VVen]
   rate = (QLiver + QGut) / VLiver * CLiver * Ratioblood2plasma / (Kliver2plasma * Fraction_unbound_plasma)
   Blood born transfer of compound from the Liver compartment (CLiver) to the Venous compartment (CVen) in moles/hour.
11. J11 (transport): CArt [VArt] => CKidney [VKidney]
   rate = QKidney / VArt * CArt
   Blood born transfer of compound from the Arterial compartment (CArt) to the Kidney compartment (CKidney) in moles/hour.
12. J12 (transport): CKidney [VKidney] => CTubules [VKidneyTubules]
   rate = Qgfr / VKidney * CKidney / Kkidney2plasma
   Transfer of compound from the Kidney compartment (CKidney) to the Kidney tubules (species CTubules in the compartment "KidenyTubules") in moles/hour.
13. J13 (transport): CKidney [VKidney] => CVen [VVen]
   rate = QKidney / VKidney * CKidney * Ratioblood2plasma / (Kkidney2plasma * Fraction_unbound_plasma)
   Blood born transfer of compound from the Kidney compartment (CKidney) to the Venous compartment (CVen) in moles/hour.

Parameters
APAP_Dose_grams = 1.4 gram; APAP_MW = 151.2 grams2mol; APAP_Dose = 1 mole; BW = 70 kilogram; BW_ref = 1 BW ref; Cardiac_flow_ref = 15 Volumetric Flow; QCardiac = 363 Volumetric Flow; QGut_fraction_QCardiac = 0.205; QGut = 74.42 Volumetric Flow; QLiver_fraction_QCardiac = 0.0535; QLiver = 19.42 Volumetric Flow; QKidney_fraction_QCardiac = 0.2214
QKidney = 80.37 Volumetric Flow; QRest = 188.8 Volumetric Flow; QGFR_ref = 0.039 Volumetric Flow; Qgfr = 0.9438 Volumetric Flow; kGutabs = 1.5 first order rate constant; CLmetabolism = 9.5 first order rate constant; Fraction_unbound_plasma = 0.8; Ratioblood2plasma = 1.09; Kliver2plasma = 1; Kkidney2plasma = 1; KRest2plasma = 1.6; VTotal_ref = 0.6 litre
VTotal = 42 litre; VLiver_fraction_VTotal = 0.0408; VArt_fraction_VTotal = 0.0357; VLung_fraction_VTotal = 0.0121; VVen_fraction_VTotal = 0.0812; VGut_fraction_VTotal = 0.0263; VKidney_fraction_VTotal = 0.007

Initial assignments
- VArt = VTotal * VArt_fraction_VTotal
- VGut = VTotal * VGut_fraction_VTotal
- VLung = VTotal * VLung_fraction_VTotal
- VVen = VTotal * VVen_fraction_VTotal
- VLiver = VTotal * VLiver_fraction_VTotal
- VKidney = VTotal * VKidney_fraction_VTotal
- VRest = VTotal - VArt - VGut - VKidney - VLiver - VLung - VVen
- APAP_Dose = APAP_Dose_grams / APAP_MW
- AGutlumen = APAP_Dose
- QCardiac = Cardiac_flow_ref * (BW / BW_ref)^0.75
- QGut = QCardiac * QGut_fraction_QCardiac
- QLiver = QCardiac * QLiver_fraction_QCardiac
- QKidney = QCardiac * QKidney_fraction_QCardiac
- QRest = QCardiac - QGut - QKidney - QLiver
- Qgfr = QGFR_ref * (BW / BW_ref)^0.75
- VTotal = VTotal_ref * BW / BW_ref